ST3GAL6 (Homo sapiens): relations recorded in HumanCyc
These relations were computed from reaction records, so a cited paper may support only one of the underlying steps.

ST3GAL6 catalyses a step that follows the step catalysed by CMAS [PMID 10206952].
ST3GAL6 catalyses a step that precedes the step catalysed by CMPK1 [PMID 10206952, 11912132]; CMPK2 [PMID 10206952].